FOXP4
Organism: Homo sapiens

Complexes listed under this subunit:
FOXP4 transcription factor homodimer: FOXP4 x2 [ComplexPortal; PMID 37485372, 14755292, 25027557]
FOXP1-FOXP4 transcription factor complex: FOXP4, FOXP1 [ComplexPortal; PMID 37485372, 14755292, 25027557]
FOXP2-FOXP4 transcription factor complex: FOXP2, FOXP4 [ComplexPortal; PMID 37485372, 14755292, 25027557]